Organism: Homo sapiens
Category: Drug Action

Compounds and other labels in the diagram
Chlorothiazide

Pathway: Chlorothiazide Drug Metabolism Action Pathway (PW144983)